1-Phosphatidyl-1D-myo-inositol 3,4-bisphosphate (cpd13383) in ModelSEED biochemistry

formula C11H14O19P3R2, charge -5, mass 547.0; SMILES *C(=O)OC[C@H](COP(=O)([O-])O[C@H]1[C@H](O)[C@@H](O)[C@H](OP(=O)([O-])[O-])[C@@H](OP(=O)([O-])[O-])[C@H]1O)OC(*)=O

Synonyms: 1,2-Diacyl-sn-glycero-3-phospho-(1'-myo-inositol-3',4'-bisphosphate); 1-phosphatidyl-1D-myo-inositol 3,4-bisphosphate pentaanion; a 1,2-diacyl-sn-glycero-3-phospho-(1D-myo-inositol-3,4-bisphosphate)

KEGG C11554; ChEBI 57658

Formed in:
- ATP + Phosphatidylinositol 4-phosphate <=> ADP + H+ + 1-Phosphatidyl-1D-myo-inositol 3,4-bisphosphate (rxn06972, EC 2.7.1.154)
- H2O + Phosphatidylinositol-3,4,5-trisphosphate <=> Phosphate + 1-Phosphatidyl-1D-myo-inositol 3,4-bisphosphate (rxn16668, EC 3.1.3.86)
- ATP + 1-Phosphatidyl-1D-myo-inositol 3-phosphate <=> ADP + H+ + 1-Phosphatidyl-1D-myo-inositol 3,4-bisphosphate (rxn55517)
Consumed in:
- H2O + 1-Phosphatidyl-1D-myo-inositol 3,4-bisphosphate <=> Phosphate + Phosphatidylinositol 4-phosphate (rxn07174, EC 3.1.3.64)
- H2O + 1-Phosphatidyl-1D-myo-inositol 3,4-bisphosphate <=> Phosphate + 1-Phosphatidyl-1D-myo-inositol 3-phosphate (rxn07230, EC 3.1.3.66)